# Cytosol;Plasma membrane
Organism: Homo sapiens
Source: HPA subcellular, main location

Members (340):
- ACOT9, ACTR6, ADAMTSL4, ADAP1, ADCK5, ADCY8, ADGRG2, ADH1A, ADH1B, ADH1C, ADH7, AHNAK, AKAP10, AKAP12, ALDH3A1, ALOX15B, ALOXE3, ANKIB1, ANO6, ANXA1, APBB1IP, ARHGAP17, ARHGAP24, ARHGAP40, ARHGAP45, ARHGDIG, ARHGEF1, ARHGEF12, ARHGEF40, ARHGEF5, ARHGEF6, ARMH1, ARRB2, ASPM, ATG3, ATP8B1, BAIAP2, BANK1, BCAR3, BCR, BFSP1, BFSP2, BRPF1, BTK, C17orf58, C1orf74, C3orf20, C3orf38, CALML5, CARMIL1
- CCBE1, CCDC112, CCDC124, CCDC8, CCKAR, CD3G, CDC42BPA, CFAP157, CFAP299, CIB3, CLCN6, CLEC5A, CLIC2, CNGB1, CNNM1, CORO1B, CORO2A, CRLF3, CRYAB, CSNK1D, CUEDC1, DCAF16, DCBLD2, DCUN1D2, DDAH1, DDIAS, DDX60L, DFFA, DIAPH1, DIS3L, DNAJA4, DOCK8, DUSP15, EDNRA, EEF1AKMT1, EEF2, EFR3A, ENO1, ENO2, ENO3, EPB41L4B, EPN1, ESYT2, EXOC3, FAIM, FAM193A, FAM210B, FAM47E, FASN, FBP2
- FGD1, FLAD1, FLNC, FSCN1, GADL1, GAPDH, GAS2, GDI2, GGTA1, GJB7, GJC2, GLRX, GP9, GPC1, GPR142, GPR173, GPX8, GRAMD1C, GRB7, GRK4, GSDMA, HAPLN3, HARBI1, HCLS1, HERPUD1, HIP1R, HSPB1, HYCC1, HYI, HYLS1, IGKV3-11, IGKV3-15, IGKV3-20, IGKV3-7, IGKV3D-11, IGKV3D-15, IGKV3D-20, IGKV3D-7, IL10RA, IL21R, IL31RA, ITGB7, ITGB8, ITPRID2, JAK3, JPT2, KCNA6, KCNK17, KCNK6, KCNN3
- KCNN4, KIAA1958, KLC2, KNDC1, LAMA4, LASP1, LAX1, LONRF1, LRRC7, LST1, LZTS2, MADD, MAP2, MAP2K1, MAP2K7, MAP3K21, MAPK9, MARCHF10, MARCHF7, MCF2, METAP2, MFSD2A, MIEN1, MKLN1, MKRN3, MLNR, MMP15, MPHOSPH9, MRNIP, MS4A12, MTPN, MTSS1, MYH11, MYO10, NAP1L2, NCK1, NFAM1, NGEF, NIBAN1, NIBAN2, NMBR, NPTXR, NRAS, NRSN1, NUDCD3, OBSCN, P2RX5, P3H3, PAIP1, PAK1
- PCDHA12, PDE4D, PDGFC, PDZD2, PEBP1, PFDN1, PGAP3, PHACTR4, PHGDH, PHLDB2, PIGB, PIGN, PIP5K1A, PLAA, PLCG1, PLEKHA4, PLEKHH2, PLEKHO2, PLIN4, PLS3, PNCK, PPIP5K1, PPP1R27, PPP2R1B, PPP4R1, PPTC7, PRDX6, PRKCA, PRKD3, PROSER2, PSMC5, PSTPIP1, PTCHD4, PTGDR, PTH1R, PTK2B, PTPRS, PYGL, RAB13, RAB23, RAF1, RALGAPA2, RAPGEF2, RASAL1, RASD2, RASSF3, RCCD1, RGS7BP, RHOA, RIGI
- RIMS2, RIOK3, RIPK1, RNF114, RNF146, ROM1, RPGRIP1L, RPSA, S100A13, S100A6, SARG, SCN3B, SERINC5, SH3BGR, SHTN1, SIGLEC6, SLAMF6, SLC17A5, SLC22A16, SLC38A7, SLC40A1, SLC46A1, SLC46A3, SLC4A9, SLC6A7, SLC7A5, SMAP1, SORCS1, SPATA1, SPATC1L, SPG11, SPINT1, SPTBN2, SRD5A3, STIP1, STOML2, STRN3, SYK, SYNPO, TAOK1, TCHP, TDO2, TEKTIP1, TIGD7, TMCO5A, TMEM108, TMEM222, TMEM245, TMEM266, TMEM268
- TNFRSF12A, TNFRSF14, TNFRSF21, TRAIP, TRDN, TRIB1, TRIM54, TRIML2, TRMT1, TTLL13, TTLL5, TXNDC11, UBA3, UBAC1, UBE2C, UBE2D1, UBE2D2, UBE2D3, UBE2D4, ULBP1, UNC5A, USP14, VPS50, VSIG4, VWA7, WDR12, WDR53, XPNPEP2, XRN1, YES1, ZFYVE28, ZNF185, ZNF2, ZNF503, ZNF598, ZNF599, ZNF783, ZSCAN22, ZSWIM1, ZSWIM8